Pathway: (R)-mevalonate degradation
Organism: Pseudomonas mevalonii

Class: Metabolic intermediate metabolism

Sub-pathway: (S)-3-hydroxy-3-methylglutaryl-CoA from (R)-mevalonate
Step 1 of 1: 3-hydroxy-3-methylglutaryl-coenzyme A reductase, gene mvaA, UniProt P13702, EC 1.1.1.88
  (R)-mevalonate + 2 NAD(+) + CoA = (3S)-3-hydroxy-3-methylglutaryl-CoA + 2 NADH + 2 H(+) [RHEA:14833]
  Function: P.mevalonii can use mevalonate as sole carbon source. With this enzyme mevalonate is deacetylated to HMG-CoA.
